Pathway figure: Schematic representation of ligand-activated AHR signaling
Paper: Gene-environment interactions in male reproductive health: Special reference to the aryl hydrocarbon receptor signaling pathway. Leon J S Brokken, et al. Asian J Androl. 2014 Jan-Feb;16(1):89-96. PMC3901886, F1
Possible Homo sapiens genes, matched automatically to the figure's text: AHR, AHRR, ARNT

Caption: Schematic representation of ligand-activated AHR signaling. In the unliganded form, AHR resides in the cytoplasm as a complex with several chaperone proteins including heat shock protein 90 (HSP90). Ligand binding induces a conformational change in the AHR, revealing a nuclear localization signal that targets the AHR for nuclear translocation. In the nucleus, the AHR dimerizes with ARNT and interacts with the xenobiotic response element (XRE) in regulatory regions of specific target genes including AHRR and CYP1A1. In turn, AHRR acts as a repressor by competing for the dimerization with ARNT or directly at the XRE. AHR: aryl hydrocarbon receptor; AHRR: AHR repressor; ARNT, AHR nuclear translocator
